RSF1 (SGD:S000004632)
Organism: Saccharomyces cerevisiae S288C
Type: Gene Ontology causal activity model

Annotated activities:
- RSF1 acts in aerobic respiration [mutant phenotype: PMID 12734673]
- RSF1 acts in transcription by RNA polymerase II [mutant phenotype: PMID 12734673]
- RSF1 acts in mitochondrial transcription [mutant phenotype: PMID 12734673]
- RSF1 has no recorded molecular function [no data found: GO_REF:0000015]
Other statements:
- RSF1 (located in mitochondrion) [direct assay: PMID 12734673]
- RSF1 (located in nucleus) [direct assay: PMID 12734673]